CYP26A1 protein (gene CYP26A1, UniProt A6QPJ8, BMDBP01469)

Organism: Bos taurus
Type: enzyme
General function: Secondary metabolites biosynthesis, transport and catabolism

Associated metabolites:
Iron; Heme